hsa-miR-6718-5p
Homo sapiens, miRTarBase

Content: experimentally tested microRNA to target interactions; genes are those of the organism named

Weak evidence from HITS-CLIP, PMID 19536157 (2):
- ZDHHC21 (zDHHC palmitoyltransferase 21)
- KIF6 (kinesin family member 6)

Weak evidence from HITS-CLIP, PMID 23313552 (1):
DST

Weak evidence from HITS-CLIP, PMID 23824327 (2):
- ELK1 (ETS transcription factor ELK1)
- PPIE (peptidylprolyl isomerase E)

Weak evidence from HITS-CLIP, PMID 27418678 (1):
HOXD12

Weak evidence from HITS-CLIP, PMID 28735896 (1):
RASSF4

Weak evidence from PAR-CLIP, PMID 20371350 (1):
SLC25A44

Weak evidence from PAR-CLIP, PMID 21572407 (5):
- YOD1 (YOD1 deubiquitinase)
- TSPAN12 (tetraspanin 12)
- VEZF1 (vascular endothelial zinc finger 1)
- ZCCHC2 (zinc finger CCHC-type containing 2)
- TM7SF3 (transmembrane 7 superfamily member 3)

Weak evidence from PAR-CLIP, PMID 22012620 (6):
CNKSR2, MED13, RNF149, CAPN1, PLEKHA8, TIPARP

Weak evidence from PAR-CLIP, PMID 23446348 (4):
- NLGN4X (neuroligin 4 X-linked)
- NDUFA12 (NADH:ubiquinone oxidoreductase subunit A12)
- TMED4 (transmembrane p24 trafficking protein 4)
- SEPTIN2 (septin 2)

Weak evidence from PAR-CLIP, PMID 23592263 (10):
AIDA, BCL2L11, CEBPD, EFHD2, H4C14, H4C15, RAB30, RPUSD2, SH3TC2, SPTY2D1

Weak evidence from PAR-CLIP, PMID 24398324 (2):
- ZC3H11A (zinc finger CCCH-type containing 11A)
- LYRM2 (LYR motif containing 2)

Weak evidence from PAR-CLIP, PMID 26701625 (2):
- SCD (stearoyl-CoA desaturase)
- SIRPA (signal regulatory protein alpha)

Weak evidence from PAR-CLIP, PMID 27292025 (2):
PRXL2B, UTRN
